guca1b (ZFIN:ZDB-GENE-011128-6)
GO-CAM causal activity model. Organism: Danio rerio.

Annotated activities:
- guca1b has calcium ion binding [PMID 26061947]
- guca1b has calcium sensitive guanylate cyclase activator activity [PMID 21829700]
- guca1b has guanylate cyclase activator activity [PMID 15486694]